EC 4.2.3.91: cubebol synthase (BRENDA)
Reaction: (2E,6E)-farnesyl diphosphate + H2O = cubebol + diphosphate
Class: Lyases > Carbon-oxygen lyases > Acting on phosphates
Synonyms: Cop4

Lopez-Gallego, F.; Wawrzyn, G.; Schmidt-Dannert, C. Selectivity of fungal sesquiterpene synthases: Role of the active sites H-1alpha loop in catalysis (2010), Appl. Environ. Microbiol., 76, 7723-7733.
Organisms: Coprinopsis cinerea
Substrates and products: (2E,6E)-farnesyl diphosphate + H2O -> cubebol + diphosphate (product: germacrene D and cubebol are the major products in vitro); Cop4 rearranges a secondary cisoid, allylic cation derived from farnesyl diphophate after isomerization (cis-trans pathway of catalysis) into multiple products, with delta-cadinene and beta-copaene as the major products when expressed in Escherichia coli
Variants: 4L6 (the mutant shows a 1000fold-decreased catalytic efficiency compared to the wild type enzyme); H235P (the mutant makes (-)-germacrene D as the major cyclization product and also synthesizes beta-ylangene not synthesized by wild-type Cop4); K233I (the mutation has only a moderate effect on product selectivity); N239L (the mutant makes (-)-germacrene D as the major cyclization product and also synthesizes beta-ylangene not synthesized by wild-type Cop4)
Cloning: expressed in Escherichia coli strain JM109 or BL21
Names used: Cop4

Lopez-Gallego, F.; Agger, S.A.; Abate-Pella, D.; Distefano, M.D.; Schmidt-Dannert, C. Sesquiterpene synthases Cop4 and Cop6 from Coprinus cinereus: catalytic promiscuity and cyclization of farnesyl pyrophosphate geometric isomers (2010), ChemBioChem, 11, 1093-1106.
Organisms: Coprinopsis cinerea
Substrates and products: (2E,6E)-farnesyl diphosphate -> cubebol + diphosphate (conversion of (6E,6E)-farnesyl diphosphate proceeds via an (E,E)-germacradienyl carbocation; product: main products at pH 8.0 are 29.3% (-)-germacrene D, 28.2% cubebol, 10.4% delta-cadinene, at pH 10.0 is 91% (-)-germacrene D, at pH 5.0 84% (-)-germacrene D plus 12% delta-cadinene); (2E,6E)-farnesyl diphosphate + H2O -> cubebol + diphosphate; Cop4 is a catalytically promiscuous enzyme that cyclizes (E,E)-farnesyl diphophate into multiple products, including (-)-germacrene D and cubebol (major products). Conversion of (E,E)-farnesyl diphophate by Cop4 proceeds via an (E,E)-germacradienyl carbocation. Cop4 cyclizes (2Z,6E)-farnesyl diphophate via a (6S)-beta-bisabolyl cation intermediate to (6S)-beta-bisabolene. Cop4 converts E-geranyl diphophate into cyclic and acyclic monoterpenes. Cop4 also cyclizes nerolidyl diphosphate. Under alkaline (pH 10) or acidic (pH 5.0) conditions, Cop4 becomes a very selective germacrene D synthase; Coprinus cinereus Cop4 additionally accepts (2Z,6E)-farnesyl diphosphate to produce 27.7% alpha-acoradiene, 10% amorpha-4,11-diene, and 13.3% cadina-4,11-diene
Metals and ions: K+ (replacement of Mg2+ by Mn2+ results in loss of product beta-copaene. Presence of K+ decreases the (-)-germacrene D yield and instead increases the overall yield of tricyclic sesquiterpene olefins); Mg2+; Mn2+ (replacement of Mg2+ by Mn2+ results in loss of product beta-copaene. In the presence of the Mn2+, Cop4 favors a reaction path that ends after one cyclization in (?)-germacrene D)
KM: 0.011 mM for (2E,6E)-farnesyl diphosphate (pH 8.0, 30°C); 0.011 mM for (2E,6E)-farnesyl diphosphate (pH not specified in the publication, at 37°C)
kcat: 0.012 s-1 for (2E,6E)-farnesyl diphosphate (pH 8.0, 30°C); 0.012 s-1 for (2E,6E)-farnesyl diphosphate (pH not specified in the publication, at 37°C)
pH optimum: under both alkaline and acidic conditions Cop4 becomes a very selective enzyme with only one major product (-)-germacrene D compared to three major compounds produced under neutral reaction conditions. At pH 10, the cyclization reaction ends with the hydride shift and deprotonation of the germacradienyl cation to yield (-)-germacrene D, 91% of total sesquiterpene products, while at pH 5.0 cyclization can proceed via a 1,6 ring closure to also yield a small amount of delta-cadinene, 12% of total sesquiterpene products, in addition to (?)-germacrene D; 5 (at pH 5.0 cyclization can proceed via a 1,6 ring closure to also yield a small amount of delta-cadinene, 12% of total sesquiterpene products, in addition to (-)-germacrene D); 10 (at pH 10, the cyclization reaction ends with the hydride shift and deprotonation of the germacradienyl cation to yield (-)-germacrene D, 91% of total sesquiterpene products)
pH range: the catalytic fidelity of Cop4 can be drastically altered by varying reactions conditions
Temperature range: 4-25 °C (lowering the reaction temperature from 25°C to 4°C increases the selectivity of Cop4 for (-)-germacrene D and decreases the fraction of structurally unidentified sesquiterpene olefins by half); 37 °C (increasing the reaction temperature to 37°C decreases the fidelity of Cop4. At 37°C Cop4 generates a relative larger fraction of products beta-cubebene, sativene, delta-cadinene and beta-copaene that are derived from a cadinyl cation intermediate)
Cloning: expressed in Escherichia coli BL21 (DE3) cells
Purification: Talon resin metal affinity column chromatography
Names used: Cop4